Curated chemical-gene interactions, Comparative Toxicogenomics Database
Organism: Sus scrofa

Interactions in context:
- the compound inhibits the reaction [tabun results in decreased activity of ACHE protein] (PMID 20370537)

Compound: 4-hydroxyiminomethyl-1-methylpyridinium iodide (MeSH C505765)
